protein import into mitochondrial matrix (Dmel)
Organism: Drosophila melanogaster
Type: Gene Ontology causal activity model
Gene products: CG11267, CG11779, CG12379, CG3107, CG6878, CG7394, CG9581, Hsc70-5, Hsp60A, Mipep, Mppa, Roe1, Tim17b, Tim23, Tom20, Tom40, Tom5, Tom6, Tom7, UQCR-C1, blp, mge, ttm50

Activities in causal order:
1. activity of Tom5 (part of TOM complex) [no data found: GO_REF:0000015]
   occurs in: mitochondrial outer membrane [PMID 36517509]
   part of: protein import into mitochondrial matrix [PMID 36517509]
   is constitutively upstream of step 23 (Tom40 transmembrane protein transporter activity) [no data found: GO_REF:0000015]; step 18 (mge mitochondrial signal sequence receptor activity) [no data found: GO_REF:0000015]

2. protein-macromolecule adaptor activity, enabled by CG11779 (part of TIM23 mitochondrial import inner membrane translocase complex) [biological aspect of ancestor: GO_REF:0000033]
   occurs in: mitochondrial matrix [GO_REF:0000111]
   part of: protein import into mitochondrial matrix [GO_REF:0000024]
   is constitutively upstream of step 21 (Tim23 transmembrane protein transporter activity) [biological aspect of ancestor: GO_REF:0000033]; step 22 (Hsc70-5 protein translocation chaperone activity) [biological aspect of ancestor: GO_REF:0000033]

3. Hsp70 protein binding, enabled by CG12379 [sequence similarity: GO_REF:0000024]
   input: Hsc70-5 [GO_REF:0000024]
   occurs in: mitochondrial matrix [GO_REF:0000024]
   part of: protein import into mitochondrial matrix [GO_REF:0000024]
   is constitutively upstream of step 22 (Hsc70-5 protein translocation chaperone activity) [sequence similarity: GO_REF:0000024]

4. mitochondrial signal sequence receptor activity, enabled by Tom20 (part of TOM complex) [sequence similarity: GO_REF:0000024]
   occurs in: mitochondrial outer membrane [PMID 36517509]
   part of: protein import into mitochondrial matrix [PMID 36517509]
   provides input for step 18 (mge mitochondrial signal sequence receptor activity) [biological aspect of ancestor: GO_REF:0000033]

5. activity of Tom6 (part of TOM complex) [no data found: GO_REF:0000015]
   occurs in: mitochondrial outer membrane [PMID 36517509]
   part of: protein import into mitochondrial matrix [PMID 36517509]
   is constitutively upstream of step 23 (Tom40 transmembrane protein transporter activity) [author statement without traceable support: PMID 36517509]

6. activity of Tom7 (part of TOM complex) [no data found: GO_REF:0000015]
   occurs in: mitochondrial outer membrane [PMID 36517509]
   part of: protein import into mitochondrial matrix [PMID 36517509]
   is constitutively upstream of step 23 (Tom40 transmembrane protein transporter activity) [author statement without traceable support, no data found: GO_REF:0000015, PMID 36517509]

7. activity of CG6878 (part of TIM23 mitochondrial import inner membrane translocase complex) [sequence similarity: GO_REF:0000024]
   occurs in: mitochondrial inner membrane [GO_REF:0000024]
   part of: protein import into mitochondrial matrix [GO_REF:0000033]
   is constitutively upstream of step 21 (Tim23 transmembrane protein transporter activity) [sequence similarity: GO_REF:0000024]

8. activity of blp (part of TIM23 mitochondrial import inner membrane translocase complex) [sequence similarity: GO_REF:0000024]
   occurs in: mitochondrial matrix [GO_REF:0000111]
   part of: protein import into mitochondrial matrix [GO_REF:0000002]
   directly negatively regulates (-) step 9 (CG7394 ATPase activator activity) [evidence: GO_REF:0000002]

9. ATPase activator activity, enabled by CG7394 (part of TIM23 mitochondrial import inner membrane translocase complex) [sequence similarity: GO_REF:0000024]
   occurs in: mitochondrial matrix [GO_REF:0000111]
   part of: protein import into mitochondrial matrix [GO_REF:0000024]
   directly positively regulates (+) step 22 (Hsc70-5 protein translocation chaperone activity) [sequence similarity: GO_REF:0000024]

10. adenyl-nucleotide exchange factor activity, enabled by Roe1 (part of TIM23 mitochondrial import inner membrane translocase complex) [sequence similarity: GO_REF:0000024]
   occurs in: mitochondrial matrix [GO_REF:0000024]
   part of: protein import into mitochondrial matrix [GO_REF:0000024]
   directly positively regulates (+) step 22 (Hsc70-5 protein translocation chaperone activity) [sequence similarity: GO_REF:0000024]

11. activity of Mppa (part of mitochondrial processing peptidase complex) [no data found: GO_REF:0000015]
   occurs in: mitochondrial matrix [PMID 12191769]
   part of: protein processing [GO_REF:0000024]
   is constitutively upstream of step 13 (UQCR-C1 metalloendopeptidase activity) [sequence similarity: GO_REF:0000024]

12. protein-folding chaperone binding / not protein-folding chaperone binding, enabled by CG11267 [biological aspect of ancestor: GO_REF:0000033]
   occurs in: mitochondrial matrix [GO_REF:0000033]
   part of: protein folding [GO_REF:0000002]
   directly positively regulates (+) step 17 (Hsp60A ATP-dependent protein folding chaperone) [biological aspect of ancestor: GO_REF:0000033]

13. metalloendopeptidase activity, enabled by UQCR-C1 (part of mitochondrial processing peptidase complex) [sequence similarity: GO_REF:0000024]
   occurs in: mitochondrial matrix [GO_REF:0000111]
   part of: protein processing [GO_REF:0000024]
   provides input for step 15 (Mipep metalloendopeptidase activity) [sequence similarity: GO_REF:0000024]; step 14 (CG9581 aminopeptidase activity) [sequence similarity: GO_REF:0000024]; step 17 (Hsp60A ATP-dependent protein folding chaperone) [sequence similarity: GO_REF:0000024]; step 16 (CG3107 metalloendopeptidase activity) [sequence similarity: GO_REF:0000024]

14. aminopeptidase activity, enabled by CG9581 [biological aspect of ancestor: GO_REF:0000033]
   occurs in: mitochondrial matrix [GO_REF:0000111]
   part of: proteolysis [GO_REF:0000024]
   provides input for step 17 (Hsp60A ATP-dependent protein folding chaperone) [biological aspect of ancestor: GO_REF:0000033]

15. metalloendopeptidase activity, enabled by Mipep [sequence similarity: GO_REF:0000024]
   occurs in: mitochondrial matrix [PMID 12191769]
   part of: protein processing [PMID 12191769]
   provides input for step 17 (Hsp60A ATP-dependent protein folding chaperone) [sequence similarity: GO_REF:0000024]; step 16 (CG3107 metalloendopeptidase activity) [sequence similarity: GO_REF:0000024]

16. metalloendopeptidase activity, enabled by CG3107 [sequence similarity: GO_REF:0000024]
   occurs in: mitochondrial matrix [GO_REF:0000024]
   part of: proteolysis [GO_REF:0000002]

17. ATP-dependent protein folding chaperone, enabled by Hsp60A [evidence: GO_REF:0000002]
   occurs in: mitochondrial matrix [GO_REF:0000033]
   part of: protein folding [GO_REF:0000002]

18. mitochondrial signal sequence receptor activity, enabled by mge (part of TOM complex) [sequence similarity: GO_REF:0000024]
   occurs in: mitochondrial outer membrane [PMID 36517509]
   part of: protein import into mitochondrial matrix [PMID 36517509]
   provides input for step 23 (Tom40 transmembrane protein transporter activity) [sequence similarity: GO_REF:0000024]; step 19 (ttm50 mitochondrial signal sequence receptor activity) [sequence similarity: GO_REF:0000024]

19. mitochondrial signal sequence receptor activity, enabled by ttm50 (part of TIM23 mitochondrial import inner membrane translocase complex) [sequence similarity: GO_REF:0000024]
   occurs in: mitochondrial inner membrane [PMID 32848200]
   part of: protein import into mitochondrial matrix [GO_REF:0000024]
   provides input for step 21 (Tim23 transmembrane protein transporter activity) [sequence similarity: GO_REF:0000024]; step 20 (Tim17b transmembrane protein transporter activity) [sequence similarity: GO_REF:0000024]

20. transmembrane protein transporter activity, enabled by Tim17b (part of TIM23 mitochondrial import inner membrane translocase complex) [mutant phenotype: PMID 21998726]
   occurs in: mitochondrial inner membrane [PMID 21998726]
   part of: protein import into mitochondrial matrix [PMID 21998726]
   provides input for step 22 (Hsc70-5 protein translocation chaperone activity) [mutant phenotype: PMID 21998726]

21. transmembrane protein transporter activity, enabled by Tim23 (part of TIM23 mitochondrial import inner membrane translocase complex) [biological aspect of ancestor: GO_REF:0000033]
   occurs in: mitochondrial inner membrane [GO_REF:0000024]
   part of: protein import into mitochondrial matrix [GO_REF:0000033]
   provides input for step 22 (Hsc70-5 protein translocation chaperone activity) [biological aspect of ancestor: GO_REF:0000033]

22. protein translocation chaperone activity, enabled by Hsc70-5 (part of TIM23 mitochondrial import inner membrane translocase complex) [sequence similarity: GO_REF:0000024]
   occurs in: mitochondrial matrix [GO_REF:0000024]
   part of: protein import into mitochondrial matrix [GO_REF:0000024]
   provides input for step 13 (UQCR-C1 metalloendopeptidase activity) [sequence similarity: GO_REF:0000024]

23. transmembrane protein transporter activity, enabled by Tom40 (part of TOM complex) [author statement supported by traceable reference: PMID 36517509]
   occurs in: mitochondrial outer membrane [PMID 36517509]
   part of: protein import into mitochondrial matrix [PMID 36517509]
   provides input for step 18 (mge mitochondrial signal sequence receptor activity) [author statement supported by traceable reference: PMID 36517509]